RHEA:10156: dihydrochelirubine 12-monooxygenase

Enzyme classification: EC 1.14.14.101, dihydrochelirubine 12-monooxygenase
Equation: dihydrochelirubine + reduced [NADPH--hemoprotein reductase] + O2 = 12-hydroxydihydrochelirubine + oxidized [NADPH--hemoprotein reductase] + H2O + H(+)
Left side:
- dihydrochelirubine: CHEBI:17789; formula C21H17NO5, charge 0; SMILES COc1cc2c(c3c1-c1ccc4cc5c(cc4c1N(C)C3)OCO5)OCO2
- reduced [NADPH--hemoprotein reductase]: GENERIC:11964; reactive part FMNH2 (CHEBI:57618)
- O2 [dioxygen]: CHEBI:15379; formula O2, charge 0; SMILES O=O
Right side:
- 12-hydroxydihydrochelirubine: CHEBI:15716; formula C21H17NO6, charge 0; SMILES COc1cc2c(c3c1-c1cc(O)c4cc5c(cc4c1N(C)C3)OCO5)OCO2
- oxidized [NADPH--hemoprotein reductase]: GENERIC:11965; reactive part FMN (CHEBI:58210)
- H2O [water]: CHEBI:15377; formula H2O, charge 0; SMILES O
- H(+) [hydron]: CHEBI:15378; formula H, charge 1; SMILES [H+]
Reaction SMILES (left to right): CO/C1=C/C2=C(OCO2)C2=C1C1=C(C3=C/C4=C(\C=C/3C=C1)OCO4)N(C)C2.CC1=C(C)C=C2C(=C1)NC1=C(NC(=O)NC1=O)N2C[C@H](O)[C@H](O)[C@H](O)COP(=O)([O-])[O-].O=O>>COC1=CC2=C(OCO2)C2=C1C1=C(C3=CC4=C(C=C3C(O)=C1)OCO4)N(C)C2.CC1=C(C)C=C2C(=C1)/N=C1/C(=O)[N-]C(=O)N=C1N2C[C@H](O)[C@H](O)[C@H](O)COP(=O)([O-])[O-].[H]O[H].[H+]
Status: approved, chemically balanced.
Gene Ontology function: GO:0047089 dihydrochelirubine 12-monooxygenase activity
Cross-references: MetaCyc 1.14.13.57-RXN; KEGG R04708
Comment: Published in: Kammerer, L., De-Eknamkul, W. and Zenk, M.H. Enzymic 12-hydroxylation and 12-O-methylation of dihydrochelirubine in dihydromacarpine formation by Thalictrum bulgaricum. Phytochemistry 36 (1994) 1409–1416.
